Iron-sulfur cluster biosynthesis in Buchnera aphidicola subsp. Acyrthosiphon pisum (strain APS) (Acyrthosiphon pisum symbiotic bacterium)

Class: Cofactor biosynthesis

Member: Cysteine desulfurase IscS, gene iscS (BU602), UniProt P57657, EC 2.8.1.7
  (sulfur carrier)-H + L-cysteine = (sulfur carrier)-SH + L-alanine [RHEA:43892]
  Cofactors: pyridoxal 5'-phosphate
  Location: Cytoplasm
  Function: Master enzyme that delivers sulfur to a number of partners involved in Fe-S cluster assembly, tRNA modification or cofactor biosynthesis. Catalyzes the removal of elemental sulfur atoms from cysteine to produce alanine. Functions as a sulfur delivery protein for Fe-S cluster synthesis onto IscU, an Fe-S scaffold assembly protein, as well as other S acceptor proteins.
  Evidence for the pathway: by sequence model
